Automatic matches of the figure's words to Homo sapiens gene names (unchecked): PPAT, PFAS, AIR, ADSL

Caption: The de novo purine synthesis pathway. Synthesis of IMP, the precursor for AMP and GMP, proceeds through ten enzymatic steps. Black, precursor molecule and acronym; red, enzyme that catalyzes its conversion and eukaryotic acronym; boxes, zebrafish genes encoding these enzymatic functions.
Paper: Zebrafish mutations in gart and paics identify crucial  roles for de novo purine synthesis in vertebrate pigmentation and ocular  development. Anthony Ng, et al. Development. 2009 Aug 1;136(15):2601-2611. PMC2709066, Fig. 1
Pathway figure: De novo purine synthesis pathway
